4-Deoxy-beta-D-gluc-4-enuronosyl-(1,3)-N-acetyl-D-galactosamine 4-sulfate
KEGG compound C04864

[Properties]
- Formula: C14H21NO14S
- Exact mass: 459.0683
- Mol weight: 459.38

[Reactions]
- 4-Deoxy-beta-D-gluc-4-enuronosyl-(1,3)-N-acetyl-D-galactosamine 4-sulfate + H2O <=> 4-Deoxy-beta-D-gluc-4-enuronosyl-(1,3)-N-acetyl-D-galactosamine + Sulfate (R03517, EC 3.1.6.9)
- Chondroitin 4-sulfate <=> n 4-Deoxy-beta-D-gluc-4-enuronosyl-(1,3)-N-acetyl-D-galactosamine 4-sulfate (R10870, EC 4.2.2.20, 4.2.2.21)
- Dermatan 4-sulfate <=> n 4-Deoxy-beta-D-gluc-4-enuronosyl-(1,3)-N-acetyl-D-galactosamine 4-sulfate (R10871, EC 4.2.2.19, 4.2.2.20)

[Comment]
- Same as: G00353

[Cross-references]
- PubChem: 7419
- NIKKAJI: J2.676.517J
